Pathway: pentose phosphate pathway
Organism: Mycobacterium leprae (strain TN)

Class: Carbohydrate degradation

Member: Transketolase, gene tkt (ML0583), UniProt P46708, EC 2.2.1.1
  D-sedoheptulose 7-phosphate + D-glyceraldehyde 3-phosphate = aldehydo-D-ribose 5-phosphate + D-xylulose 5-phosphate [RHEA:10508] PMID:38767928
  Cofactors: Mg(2+), Ca(2+), Mn(2+), Co(2+), thiamine diphosphate
  Evidence for the pathway: curator inference

Sub-pathway: D-ribose 5-phosphate from D-ribulose 5-phosphate (non-oxidative stage)
Step 1 of 1: Ribose-5-phosphate isomerase B, gene rpiB (ML1484), UniProt Q9CBY1, EC 5.3.1.6
  aldehydo-D-ribose 5-phosphate = D-ribulose 5-phosphate [RHEA:14657]
  Function: Catalyzes the interconversion of ribulose-5-P and ribose-5-P.
  Evidence for the pathway: by similarity

Sub-pathway: D-glyceraldehyde 3-phosphate and beta-D-fructose 6-phosphate from D-ribose 5-phosphate and D-xylulose 5-phosphate (non-oxidative stage)
Step 2 of 3: Transaldolase, gene tal (ML0582), UniProt P55193, EC 2.2.1.2
  D-sedoheptulose 7-phosphate + D-glyceraldehyde 3-phosphate = D-erythrose 4-phosphate + beta-D-fructose 6-phosphate [RHEA:17053]
  Location: Cytoplasm
  Function: Transaldolase involved in the non-oxidative phase in the pentose phosphate pathway. Catalyzes the reversible conversion of sedoheptulose-7-phosphate and D-glyceraldehyde 3-phosphate into erythrose-4-phosphate and beta-D-fructose 6-phosphate. Transaldolase is important for the balance of metabolites in the pentose-phosphate pathway.
  Evidence for the pathway: by sequence model

Sub-pathway: D-ribulose 5-phosphate from D-glucose 6-phosphate (oxidative stage)
Step 2 of 3: 6-phosphogluconolactonase, gene pgl (ML0579), UniProt Q49700, EC 3.1.1.31
  6-phospho-D-glucono-1,5-lactone + H2O = 6-phospho-D-gluconate + H(+) [RHEA:12556]
